Pathway figure: Advances in Fucoxanthin Research for the Prevention and Treatment of Inflammation-Related Diseases
Paper: Advances in Fucoxanthin Research for the Prevention and Treatment of Inflammation-Related Diseases. Biyun Guan, et al. Nutrients. 2022 Nov;14(22):4768. PMC9694790, F2
Possible Homo sapiens genes, matched automatically to the figure's text: MYD88, TRAF6, IL1B

Caption: Pathway underlying fucoxanthin-associated anti-inflammatory effects. The development and progression of inflammation is accompanied by the activation of JAK/STAT, MAPK, PI3K/AKT, TLR4/MyD88/NF-κB and other related signaling pathways. FX can inhibit the signal transduction of these inflammatory pathways and down-regulate the expression of inflammatory factors such as IL-6, IL-1β, IL-1, and TNF-α, thereby achieving the anti-inflammatory effect.
